# [CysO sulfur-carrier protein]-thiocarboxylate-dependent cysteine synthase
EC 2.5.1.113
Class: Transferases > Transferring alkyl or aryl groups, other than methyl groups > Transferring alkyl or aryl groups, other than methyl groups (only sub-subclass identified to date)
Systematic name: O-phospho-L-serine:thiocarboxylated [CysO sulfur-carrier protein] 2-amino-2-carboxyethyltransferase
Also called: CysM

## Reaction
* O-phospho-L-serine + [CysO sulfur-carrier protein]-Gly-NH-CH2-C(O)SH = [CysO sulfur-carrier protein]-Gly-NH-CH2-C(O)-S-L-cysteine + phosphate

## Reactions in KEGG
* O-Phospho-L-serine + Thiocarboxy-[sulfur-carrier protein] <=> [Sulfur-carrier protein]-Gly-NH-CH2-C(O)-S-L-cysteine + Orthophosphate (R10610)

## Substrates
* O-phospho-L-serine; [CysO sulfur-carrier protein]-Gly-NH-CH2-C(O)SH

## Products
* [CysO sulfur-carrier protein]-Gly-NH-CH2-C(O)-S-L-cysteine; phosphate

## Comment
* A pyridoxal-phosphate protein. The enzyme participates in an alternative pathway for L-cysteine biosynthesis that involves a protein-bound thiocarboxylate as the sulfide donor. The enzyme from the bacterium Mycobacterium tuberculosis also has very low activity with O3-acetyl-L-serine (cf. EC 2.5.1.65, O-phosphoserine sulfhydrylase).

## Orthologs
* [CysO sulfur-carrier protein]-thiocarboxylate-dependent cysteine synthase (cysM, K21148)

## History
* EC 2.5.1.113 created 2013

## References
* O'Leary SE et al. O-phospho-L-serine and the thiocarboxylated sulfur carrier protein CysO-COSH are substrates for CysM, a cysteine synthase from Mycobacterium tuberculosis. Biochemistry 47:11606-15 (2008) PMID:18842002
* Jurgenson CT et al. Crystal structure of a sulfur carrier protein complex found in the cysteine biosynthetic pathway of Mycobacterium tuberculosis. Biochemistry 47:10354-64 (2008) PMID:18771296
* Agren D et al. Cysteine synthase (CysM) of Mycobacterium tuberculosis is an O-phosphoserine sulfhydrylase: evidence for an alternative cysteine biosynthesis pathway in mycobacteria. J Biol Chem 283:31567-74 (2008) PMID:18799456
* Agren D et al. The C-terminal of CysM from Mycobacterium tuberculosis protects the aminoacrylate intermediate and is involved in sulfur donor selectivity. FEBS Lett 583:330-6 (2009) PMID:19101553
